Regulon: MYB28 regulon
Species: Arabidopsis thaliana
Database: ATRM (Arabidopsis Transcriptional Regulatory Map)
Regulator gene: AT5G61420, myb domain protein 28

Activated targets (7):
- SUR1 (AT2G20610), Tyrosine transaminase family protein: PMID 17420480
- MTO1 (AT3G01120), Pyridoxal phosphate (PLP)-dependent transferases superfamily protein: PMID 17420480
- AtMS2 (AT3G03780), methionine synthase 2: PMID 17420480
- CBL (AT3G57050), cystathionine beta-lyase: PMID 17420480
- AOP2 (AT4G03060), miscRNA: PMID 17420480
- CYP83A1 (AT4G13770), cytochrome P450, family 83, subfamily A, polypeptide 1: PMID 18829985
- MAM1 (AT5G23010), methylthioalkylmalate synthase 1: PMID 19493961, 18042203

Repressed targets (1):
- CYP83B1 (AT4G31500), cytochrome P450, family 83, subfamily B, polypeptide 1: PMID 18829985
